MNXR179779: R_Glycine_ferricytochrome_c_oxidoreductase__deaminating_

Reaction: glycine (MNXM29) + Cytochrome c3 (MNXM731953) + H2O (WATER) = glyoxylate (MNXM69) + NH4(+) (MNXM729302) + Cytochrome c2 (MNXM731962)
Not balanced or not checked.
Compounds:
- glycine (MNXM29; chebi:57305), C2H5NO2, charge 0, SMILES [NH3+]CC(=O)[O-]
- Cytochrome c3 (MNXM731953; seedM:cpd00109), C42H42FeN8O8S2*4, charge -1, SMILES [*]NC(=O)[C@H](CSC(C)C1=C(C)C2=N/C1=C\C1=C(C)C(CCC(=O)[O-])=C3/C=C4\N=C(/C=C5/C(C)=C(C(C)SC[C@H](NC([*])=O)C(=O)N[*])/C(=C/2)N5[Fe+]N13)C(C)=C4CCC(=O)[O-])NC([*])=O
- H2O (WATER; mnx:WATER), H2O, charge 0, SMILES [H]O[H]
- glyoxylate (MNXM69; chebi:36655), C2HO3, charge -1, SMILES O=CC(=O)[O-]
- NH4(+) (MNXM729302; chebi:28938), H4N, charge 1, SMILES [H][N+]([H])([H])[H]
- Cytochrome c2 (MNXM731962; seedM:cpd00110), C42H42FeN8O8S2*4, charge -2, SMILES [*]NC(=O)[C@H](CSC(C)C1=C(C)C2=N/C1=C\C1=C(C)C(CCC(=O)[O-])=C3/C=C4\N=C(/C=C5/C(C)=C(C(C)SC[C@H](NC([*])=O)C(=O)N[*])/C(=C/2)N5[Fe]N13)C(C)=C4CCC(=O)[O-])NC([*])=O

The same reaction in each source database:
- ModelSEED rxn31395 (R_Glycine_ferricytochrome_c_oxidoreductase__deaminating_; R_Glycine_ferricytochrome_c_oxidoreductase_deaminating_; R_R00364_c): NH3 + Glyoxalate + 2 H+ + Cytochrome c2+ = H2O + Glycine + Cytochrome c3+
